Automatic matches of the figure's words to Homo sapiens gene names (unchecked): TUG1, SIRT3, OGDH, HOTTIP, GLS, UCA1, HOTAIR, EPB41L4A-AS1, ME1, ME2, OIP5-AS1, CCAT2

Caption: lncRNAs affect glutaminolysis pathway in cancer. (a) lncRNA taurine upregulated gene 1 (TUG1) acts as an miR-145 sponge, preventing Sirt3 mRNA degradation, which promotes glutamate dehydrogenase (GDH) deacetylation and its consequent activation; (b) miR-192 and miR-204 induce the suppression of lncRNA homeobox A (HOXA) distal transcript antisense RNA (HOTTIP) at the posttranscriptional level through Argonaute 2, inhibiting GLS expression; (c) lncRNA urothelial carcinoma associated 1 (UCA1) acts as sponge for miR-16, impairing the canonical binding of miR-16 to GLS2, promoting upregulation of GLS impacting in ROS reduction; (d) lncRNA homeobox (HOX) transcript antisense intergenic RNA (HOTAIR) functions as a ceRNA for miR-126-5p, modulating GLS expression; (e) low levels of lncRNA erythrocyte membrane protein band 4.1 like 4A (EPB41L4A)-AS1 induces high levels of reactive oxygen species (ROS), activation of P-eIF2α/ATF4 complex and overexpression of SNAT5 transporter. Moreover, through unknown mechanisms, EPB41L4A-AS1 leads an increase in ASCT2, GLS and ME1/2, leading to the increase in glutamine consumption; (f) long intergenic non-coding RNA p21 (lincRNA-p21) decreases GLS transcript and protein levels; (g) lncRNA opa-interacting protein 5 antisense transcript 1 (OIP5-AS1) acts as an miR-217 sponge upregulating GLS expression, contributing to the activation of glutaminolysis; (h) c-Myc inhibits lncRNA GLS-AS transcription, allowing the GLS stabilization; however, when lncRNA antisense lncRNA of glutaminase (GLS-AS) is expressed, mGSL is inhibited through the Adenosine Deaminase RNA Specific (ADAR)/dicer-dependent RNA interference; (i) lncRNA colon cancer associated transcript 2 (CCAT2) G allele binds to the CFIm25 subunit that interacts with GLS pre-mRNA and allows its alternative splicing, favoring the expression of glutaminase C (GAC) rather than kidney-type glutaminase (KGA), both GLS isoforms.
Paper: Non-Coding RNAs as Key Regulators of Glutaminolysis in Cancer. Yunuen Ortiz-Pedraza, et al. Int J Mol Sci. 2020 Apr;21(8):2872. PMC7216265, F3
Pathway figure: lncRNAs affect glutaminolysis pathway in cancer
